Organism: Leptospira interrogans serogroup Icterohaemorrhagiae serovar copenhageni (strain Fiocruz L1-130)

Member: Lipoprotein signal peptidase, gene lspA (LIC_12389), UniProt Q72PS8, EC 3.4.23.36
  Release of signal peptides from bacterial membrane prolipoproteins. Hydrolyzes -Xaa-Yaa-Zaa-|-(S,diacylglyceryl)Cys-, in which Xaa is hydrophobic (preferably Leu), and Yaa (Ala or Ser) and Zaa (Gly or Ala) have small, neutral side chains.
  Location: Cell inner membrane; Multi-pass membrane protein
  Function: This protein specifically catalyzes the removal of signal peptides from prolipoproteins.
  Evidence for the pathway: by sequence model

Pathway: lipoprotein biosynthesis (signal peptide cleavage) (protein modification) in Leptospira interrogans serogroup Icterohaemorrhagiae serovar copenhageni (strain Fiocruz L1-130).
